Tetrahydrofolate interconversion in Shewanella halifaxensis (strain HAW-EB4)

Class: One-carbon metabolism

Member: Formate--tetrahydrofolate ligase, gene fhs (Shal_3806), UniProt B0TVP3, EC 6.3.4.3
  (6S)-5,6,7,8-tetrahydrofolate + formate + ATP = (6R)-10-formyltetrahydrofolate + ADP + phosphate [RHEA:20221]
  Evidence for the pathway: by sequence model
Member: Bifunctional protein FolD, gene folD (Shal_2770), UniProt B0TLV1, EC 1.5.1.5, 3.5.4.9
  (6R)-5,10-methylene-5,6,7,8-tetrahydrofolate + NADP(+) = (6R)-5,10-methenyltetrahydrofolate + NADPH [RHEA:22812]
  (6R)-5,10-methenyltetrahydrofolate + H2O = (6R)-10-formyltetrahydrofolate + H(+) [RHEA:23700]
  Evidence for the pathway: by sequence model
Member: Serine hydroxymethyltransferase, gene glyA (Shal_1203), UniProt B0TJY5, EC 2.1.2.1
  (6R)-5,10-methylene-5,6,7,8-tetrahydrofolate + glycine + H2O = (6S)-5,6,7,8-tetrahydrofolate + L-serine [RHEA:15481]
  Cofactors: pyridoxal 5'-phosphate
  Location: Cytoplasm
  Function: Catalyzes the reversible interconversion of serine and glycine with tetrahydrofolate (THF) serving as the one-carbon carrier. This reaction serves as the major source of one-carbon groups required for the biosynthesis of purines, thymidylate, methionine, and other important biomolecules. Also exhibits THF-independent aldolase activity toward beta-hydroxyamino acids, producing glycine and aldehydes, via a retro-aldol mechanism.
  Evidence for the pathway: by sequence model
